Unknown, root
Arabidopsis thaliana, GreenCells

Tissue: root

Markers from single-cell data (lncRNA) (81):
- STRG.14149
- STRG.14766
- STRG.20770
- AT1G25098 (ncRNA)
- STRG.8298
- ATHA_LNC000287
- ATHA_LNC000532
- STRG.7041
- ATHA_LNC000596
- STRG.10384
- STRG.3116
- AT1G20691 (ncRNA)
- STRG.7953
- ATHA_LNC000647
- STRG.1264
- STRG.13113
- ATHA_LNC000309
- AT2G09795 (ncRNA)
- STRG.2890
- ATHA_LNC000568
- ATHA_LNC000246
- ATHA_LNC000545
- STRG.12166
- AT1G76878 (ncRNA)
- AT1G29785 (ncRNA)
- ATHA_LNC000533
- AT1G67365 (ncRNA)
- STRG.17604
- STRG.12724
- STRG.10968
- EL0181
- STRG.6642
- STRG.5095
- ATHA_LNC000730
- STRG.17179
- ATHA_LNC000435
- ATHA_LNC000642
- STRG.12441
- ATHA_LNC000458
- STRG.20123
- STRG.21711
- ATHA_LNC000537
- STRG.13682
- STRG.2972
- ATHA_LNC000082
- AT2G47895 (ncRNA)
- STRG.15194
- STRG.8749
- AT2G26355 (ncRNA)
- AT4G36052 (ncRNA)
- ATHA_LNC000689
- STRG.12056
- AT1G07128 (ncRNA)
- STRG.6433
- STRG.12328
- STRG.12761
- AT1G29357 (ncRNA)
- AT3G06355 (ncRNA)
- EL0204
- ATHA_LNC000278
- AT2G21187 (ncRNA)
- AT5G65575 (ncRNA)
- STRG.18497
- STRG.14647
- ATHA_LNC000523
- AT5G02055 (ncRNA)
- AT5G15022 (ncRNA)
- STRG.9042
- AT2G07585 (ncRNA)
- ATHA_LNC000518
- AT4G06225 (ncRNA)
- STRG.5933
- AT3G03435 (ncRNA)
- AT5G01775 (ncRNA)
- AT4G28162 (ncRNA)
- STRG.6593
- AT3G59068 (ncRNA)
- AT1G15002 (ncRNA)
- ATHA_LNC000148
- STRG.21257
- STRG.5063
